Network: Mutation-activated PI3K to PI3K signaling pathway
KEGG network element N00049, Homo sapiens
Type: Variant

## Definition
PI3K* -> PIP3 -> AKT -> MTOR -> S6K

## Steps
(1) PI3K* (PIK3CA*) leads to PIP3 (Phosphatidylinositol-3, 4, 5-trisphosphate).
(2) PIP3 activates AKT (AKT1, AKT2, AKT3).
(3) AKT activates MTOR.
(4) MTOR activates S6K (RPS6KB1, RPS6KB2).

## Variants
* 5290v1 (PI3K*)  PIK3CA mutation

## Metabolites
* Phosphatidylinositol-3,4,5-trisphosphate (C05981)

## Genes
* PIK3CA; phosphatidylinositol-4,5-bisphosphate 3-kinase catalytic subunit alpha (GeneID 5290)
* AKT1; AKT serine/threonine kinase 1 (GeneID 207)
* AKT2; AKT serine/threonine kinase 2 (GeneID 208)
* AKT3; AKT serine/threonine kinase 3 (GeneID 10000)
* MTOR; mechanistic target of rapamycin (GeneID 2475)
* RPS6KB1; ribosomal protein S6 kinase B1 (GeneID 6198)
* RPS6KB2; ribosomal protein S6 kinase B2 (GeneID 6199)

## Network maps
* Hepatocellular carcinoma (nt06263)
* Breast cancer (nt06270)
* PI3K signaling (cancer) (nt06214)

## Pathways
* Hepatocellular carcinoma (hsa05225)
* Breast cancer (hsa05224)

## Diseases
* Hepatocellular carcinoma (H00048)
* Breast cancer (H00031)

## References
* Ignatiadis M and Sotiriou C. Luminal breast cancer: from biology to treatment. Nat Rev Clin Oncol 10:494-506 (2013) doi:10.1038/nrclinonc.2013.124
* Mukohara T. PI3K mutations in breast cancer: prognostic and therapeutic implications. Breast Cancer (Dove Med Press) 7:111-23 (2015) doi:10.2147/BCTT.S60696
* Whittaker S et al. The role of signaling pathways in the development and treatment of hepatocellular carcinoma. Oncogene 29:4989-5005 (2010) doi:10.1038/onc.2010.236
